Operon: ydgA
Organism: Escherichia coli K-12 MG1655
Source: RegulonDB 14.5
Location: 1689852-1691360, forward strand
Promoter sequences: the transcription start is the capital letter

Genes in order:
1. ydgA (b1614): DUF945 domain-containing protein YdgA

Transcription units:
- ydgA, from promoter ydgAp, start -58 from ydgA, sequence gtttacaacaagctgtaagagcttactgaaaaaattaacatctcttgctaagcttattaaAggcttataacaccttcaggc. Weak evidence.
